Organism: Macaca fascicularis (Crab-eating macaque) (Cynomolgus monkey)

Member: Glutaryl-CoA dehydrogenase, mitochondrial, gene GCDH, UniProt Q8HXX8, EC 1.3.8.6
  glutaryl-CoA + oxidized [electron-transfer flavoprotein] + 2 H(+) = (2E)-butenoyl-CoA + reduced [electron-transfer flavoprotein] + CO2 [RHEA:13389]
  Cofactors: FAD
  Location: Mitochondrion matrix
  Function: Catalyzes the oxidative decarboxylation of glutaryl-CoA to crotonyl-CoA and CO(2) in the degradative pathway of L-lysine, L-hydroxylysine, and L-tryptophan metabolism. It uses electron transfer flavoprotein as its electron acceptor (By similarity).

Pathway: lysine degradation (amino-acid metabolism) in Macaca fascicularis (Crab-eating macaque) (Cynomolgus monkey).
